PSMD4 (Homo sapiens): relations recorded in Comparative Toxicogenomics Database
Gene-to-gene relations here were derived automatically, often by joining two papers through a shared chemical. They need not mean that one gene acts on the other.

PSMD4 has its state changed by OGA.
PSMD4 is affected by 2,2',4,4'-Tetrabromodiphenyl ether [PMID 31675489]; 2,4,6-tribromophenol [PMID 31675489]; 2,4-dibromophenyl 2,4,6-tribromophenyl ether [PMID 31675489]; 3,3',5,5'-tetrabromobisphenol A [PMID 31675489]; Arsenic [PMID 35994080]; Bisphenol B [PMID 34186270]; FR900359 [PMID 37730182]; N(alpha)-methyl-L-tryptophan [PMID 31054353]; N-benzyloxycarbonyl-L-leucyl-L-leucyl-L-leucinal [PMID 15362974]; Selenium [PMID 19244175]; Vitamin E [PMID 19244175]; benzo[a]pyrene [PMID 27901495]; bisphenol A [PMID 31675489, 33376534]; butyric acid [PMID 34581912]; caffeine [PMID 35688186]; cyclosporin A [PMID 20106945]; decabromodiphenyl ether [PMID 31675489]; disodium selenite [PMID 18175754]; doxorubicin [PMID 29803840]; enzyme inhibitor [PMID 23301498]; hydralazine [PMID 17183730]; ivermectin [PMID 32959892]; lactacystin [PMID 15362974]; lead(0) [PMID 28903495]; polycyclic arene [PMID 22579512].
PSMD4 is affected by quercetin [PMID 35688186]; quinoline [PMID 18645022]; sunitinib [PMID 31533062]; valproic acid [PMID 17183730].
PSMD4 is in a complex with UBXN1; VCP.